MNXR142780: DM photon437

Reaction: Photon (406 to 454 nm, indigo/blue) (MNXM145817) [side 1] = Photon (406 to 454 nm, indigo/blue) (MNXM145817) [side 2]
Mass and charge balanced. Transport between compartments.
Compounds:
- Photon (406 to 454 nm, indigo/blue) (MNXM145817; biggM:photon437)

The same reaction in each source database:
- BiGG DM_photon437_u (DM photon437): Photon (406 to 454 nm, indigo/blue) [model boundary] = Photon (406 to 454 nm, indigo/blue) [u]
